Curated chemical-gene interactions, Comparative Toxicogenomics Database
Organism: Danio rerio

Interactions in context:
- [pentabromodiphenyl ether co-treated with 2,2',4,4'-tetrabromodiphenyl ether co-treated with decabromobiphenyl ether co-treated with the compound] results in increased cleavage of CASP3 protein (PMID 39490620)
- [pentabromodiphenyl ether co-treated with 2,2',4,4'-tetrabromodiphenyl ether co-treated with decabromobiphenyl ether co-treated with the compound] results in decreased expression of SV2A protein (PMID 39490620)

Effects on cell and tissue processes:
- [pentabromodiphenyl ether co-treated with 2,2',4,4'-tetrabromodiphenyl ether co-treated with decabromobiphenyl ether co-treated with the compound] results in increased apoptotic process (PMID 39490620)
- [[pentabromodiphenyl ether co-treated with 2,2',4,4'-tetrabromodiphenyl ether co-treated with decabromobiphenyl ether co-treated with the compound] affects larval development] which affects eye development, in Embryo, Nonmammalian, Eye (PMID 39490620)
- [pentabromodiphenyl ether co-treated with 2,2',4,4'-tetrabromodiphenyl ether co-treated with decabromobiphenyl ether co-treated with the compound] affects hatching, in Embryo, Nonmammalian (PMID 39490620)
- [[pentabromodiphenyl ether co-treated with 2,2',4,4'-tetrabromodiphenyl ether co-treated with decabromobiphenyl ether co-treated with the compound] affects larval development] which affects head development, in Embryo, Nonmammalian, Head (PMID 39490620)
- [pentabromodiphenyl ether co-treated with 2,2',4,4'-tetrabromodiphenyl ether co-treated with decabromobiphenyl ether co-treated with the compound] affects larval development, in Embryo, Nonmammalian, Head (PMID 39490620)
- [pentabromodiphenyl ether co-treated with 2,2',4,4'-tetrabromodiphenyl ether co-treated with decabromobiphenyl ether co-treated with the compound] affects larval development, in Embryo, Nonmammalian, Eye (PMID 39490620)
- [pentabromodiphenyl ether co-treated with 2,2',4,4'-tetrabromodiphenyl ether co-treated with decabromobiphenyl ether co-treated with the compound] affects larval development, in Embryo, Nonmammalian, Spine (PMID 39490620)
- [[pentabromodiphenyl ether co-treated with 2,2',4,4'-tetrabromodiphenyl ether co-treated with decabromobiphenyl ether co-treated with the compound] affects larval development] which affects skeletal system development, in Embryo, Nonmammalian, Spine (PMID 39490620)
- [pentabromodiphenyl ether co-treated with 2,2',4,4'-tetrabromodiphenyl ether co-treated with decabromobiphenyl ether co-treated with the compound] results in decreased larval locomotory behavior, in Embryo, Nonmammalian (PMID 39490620)
- [pentabromodiphenyl ether co-treated with 2,2',4,4'-tetrabromodiphenyl ether co-treated with decabromobiphenyl ether co-treated with the compound] results in decreased neuromuscular junction, in Neuromuscular Junction (PMID 39490620)
- [pentabromodiphenyl ether co-treated with 2,2',4,4'-tetrabromodiphenyl ether co-treated with decabromobiphenyl ether co-treated with the compound] results in increased neuron death, in Somites, Neurons (PMID 39490620)
- [pentabromodiphenyl ether co-treated with 2,2',4,4'-tetrabromodiphenyl ether co-treated with decabromobiphenyl ether co-treated with the compound] results in decreased neuron projection development, in Tail, Neurons (PMID 39490620)

Compound: octabromodiphenyl ether DE-79 (MeSH C000718047)
